Organism: Serratia proteamaculans (strain 568)

Member: Lipoprotein signal peptidase, gene lspA (Spro_0699), UniProt A8G9L5, EC 3.4.23.36
  Release of signal peptides from bacterial membrane prolipoproteins. Hydrolyzes -Xaa-Yaa-Zaa-|-(S,diacylglyceryl)Cys-, in which Xaa is hydrophobic (preferably Leu), and Yaa (Ala or Ser) and Zaa (Gly or Ala) have small, neutral side chains.
  Location: Cell inner membrane; Multi-pass membrane protein
  Function: This protein specifically catalyzes the removal of signal peptides from prolipoproteins.
  Evidence for the pathway: by sequence model

Pathway: lipoprotein biosynthesis (signal peptide cleavage) (protein modification) in Serratia proteamaculans (strain 568).
